# PRICKLE4
Organism: Homo sapiens
Identifier: Q2TBC4
Protein name: Prickle-like protein 4

Regulation collected from pathway and interaction resources:
MYC (Myc proto-oncogene protein) activates PRICKLE4 [SPIKE; PMID 17093053]

Intercellular roles and location: intracellular